Aminomalonate (cpd00647) in ModelSEED biochemistry

formula C3H4NO4, charge -1, mass 118.0; SMILES [NH3+]C(C(=O)[O-])C(=O)[O-]; InChIKey JINBYESILADKFW-UHFFFAOYSA-M

Synonyms: 2-Aminomalonic acid; 2-azaniumylpropanedioate; Aminomalonic acid; aminomalonate dianion; aminomalonic acid; ammoniomalonate; azaniumylmalonate; azaniumylpropanedioate

KEGG C00872; MetaCyc AMINOMALONATE; ChEBI 58158

Consumed in:
- Pyruvate + Aminomalonate <=> L-Alanine + Oxomalonate (rxn02127, EC 2.6.1.47)
- H+ + Aminomalonate => CO2 + Glycine (rxn47857)